APPL1 (adaptor protein, phosphotyrosine interaction, PH domain and leucine zipper containing 1)
Signalling relations curated in SPIKE. Organism: Homo sapiens.

- Upstream: ATM regulates (effect not stated) APPL1 by phosphorylation [Matsuoka 2007, PMID 17525332]
- Interacts with: EGFR [PMID 16273093]; PLEKHF2 (Y2H) [PMID 19060904]; TRAF2 (Y2H) [PMID 16189514]; APPL2 [PMID 15016378, 16189514]; APPL1 [PMID 17581628]; APPL1 [PMID 17581628]; RAB21 [PMID 17581628]; RAB22A [PMID 17581628]; RAB5A [PMID 17581628]